MAPK pathways in ROS signaling and responses
A review of redox signaling and the control of MAP kinase pathway in plants. Yukun Liu, et al. Redox Biol. 2017 Apr;11:192-204. PMC5157795, F5

Schematic representation of MAPK pathways in ROS signaling and responses. In biotic or abiotic stresses, extracellular superoxide anion (O2•−) is induced by RBOH proteins. Superoxide anion (O2•−) can then dismutate to form hydrogen peroxide (H2O2) which acts as plant signaling component. Extracellular H2O2 can also be generated by PRX or O3·H2O2 may enter cells by aquaporins. Inside the cell, H2O2 triggers ROS signaling and responses (ROS-related gene expression and PCD) by disturbing ROS homeostasis. With different combinations of three tiers of kinases, timepoint-dependent activation, strength, and duration, MAPK signaling pathways act downstream of receptor-like kinases (RLKs) and ROS signaling to regulate ROS-related gene expression and PCD.
